Imipenem
Homo sapiens, Comparative Toxicogenomics Database, MeSH D015378

Imipenem results in increased activity of protein:
- NR1I2 (PMID 25455453)

Effects on cell and tissue processes:
- [Imipenem co-treated with SLC22A8 protein] results in increased cell death, in Kidney, Cell Line (PMID 18787798)
- morin inhibits the reaction [[Imipenem co-treated with SLC22A8 protein] results in increased cell death], in Kidney, Cell Line (PMID 18787798)
